# Actin-related protein 2/3 complex, ARPC1B-ACTR3B-ARPC5L variant
Organism: Homo sapiens
Complex Portal accession: CPX-2580
Also called: Arp 2/3 complex
Assembly: Heteroheptamer

Assembles branched actin networks capable of generating protrusive force and resisting mechanical deformation by stimulating new filament growth from the side of existing actin filaments associated with regions of the plasma membrane. Purified Arp2/3 complex is inactive but stimulates rapid actin polymerization in the presence of activator proteins, the most potent type being the VCA (Verprolin, cofilin, acidic) domain-containing Wiskott-Aldrich syndrome protein (WASP) family members. The Arp2/3 complex appears to bind VCA and an existing actin filament in a cooperative manner. Upon activation, ACTR2 and ACTR3B move into the side-by-side arrangement of consecutive actin subunits along the short pitch helical axis of an actin filament, mimicking a filamentous actin dimer and creating a template for new filament assembly. The process appears to be ATP-dependent.

Properties: The ARPC1A/B and ARPC5/5L isoforms differentially affect the actin nucleating properties of the Arp2/3 complex and the stability of the branched filament networks generated by it. Complexes containing ARPC1B and ARPC5L are significantly better at promoting actin assembly than those with ARPC1A and ARPC5 and the resulting networks are disassembled more slowly. This may be due looser, less structured N-terminal region of ARPC5L which may effect ATP binding.

Gene Ontology: actin binding (GO:0003779); ATP binding (GO:0005524); Arp2/3 protein complex (GO:0005885); actin cytoskeleton (GO:0015629); Arp2/3 complex-mediated actin nucleation (GO:0034314)

Components:
ARPC1B (Actin-related protein 2/3 complex subunit 1B, UniProt O15143), 1 copy
ARPC2 (Actin-related protein 2/3 complex subunit 2, UniProt O15144), 1 copy
ARPC3 (Actin-related protein 2/3 complex subunit 3, UniProt O15145), 1 copy
ARPC4 (Actin-related protein 2/3 complex subunit 4, UniProt P59998), 1 copy
ACTR2 (Actin-related protein 2, UniProt P61160), 1 copy
ARPC5L (Actin-related protein 2/3 complex subunit 5-like protein, UniProt Q9BPX5), 1 copy
ACTR3B (Actin-related protein 3B, UniProt Q9P1U1), 1 copy

Reactome: R-HSA-8868713
Evidence: biological system reconstruction evidence based on paralogy evidence used in manual assertion (ECO:0005546)
References: PMID 26655834, PMID 32661131